olomoucine
Homo sapiens, Comparative Toxicogenomics Database, MeSH C090046

Olomoucine results in increased expression of mRNA:
- RB1, SP1 (PMID 14653808)

Olomoucine results in increased expression of protein:
- RB1, SP1 (PMID 14653808)

Interactions in context:
- olomoucine inhibits the reaction [TP53 protein promotes the reaction [Amifostine results in decreased phosphorylation of CDK1 protein]] (PMID 16628227)
- olomoucine inhibits the reaction [TP53 results in decreased phosphorylation of CDK1 protein] (PMID 16628227)
- olomoucine inhibits the reaction [CDK2 protein results in increased phosphorylation of TPI1 protein] (PMID 20149834)

Effects on cell and tissue processes:
- olomoucine inhibits the reaction [Amifostine results in increased apoptotic process], in Lung, Tumor Cells, Cultured (PMID 16628227)
- olomoucine inhibits the reaction [[TP53 co-treated with Amifostine] results in increased apoptotic process], in Lung, Tumor Cells, Cultured (PMID 16628227)
- olomoucine inhibits the reaction [TP53 results in increased apoptotic process], in Lung, Tumor Cells, Cultured (PMID 16628227)
- olomoucine inhibits the reaction [TP53 promotes the reaction [Amifostine results in decreased cell population proliferation]], in Lung, Tumor Cells, Cultured (PMID 16628227)
- olomoucine promotes the reaction [10-hydroxycamptothecin analog affects cell population proliferation], in Lung, Cell Line, Tumor (PMID 24549232)
- olomoucine promotes the reaction [9-aminocamptothecin results in decreased cell population proliferation], in Lung, Cell Line, Tumor (PMID 24549232)
- olomoucine promotes the reaction [Irinotecan results in decreased cell population proliferation], in Lung, Cell Line, Tumor (PMID 24549232)
- olomoucine promotes the reaction [rubitecan affects cell population proliferation], in Lung, Cell Line, Tumor (PMID 24549232)
- olomoucine promotes the reaction [Topotecan affects cell population proliferation], in Lung, Cell Line, Tumor (PMID 24549232)
- olomoucine results in increased negative regulation of mitotic cell cycle, in Lung, Cell Line, Tumor (PMID 24549232)
